Curated chemical-gene interactions, Comparative Toxicogenomics Database
Organism: Azumapecten farreri

Effects on cell and tissue processes:
- [sodium arsenite affects heterocycle metabolic process] which results in decreased abundance of the compound, in Gills (PMID 36459772)

Compound: azaspiracid-2 (MeSH C520447)
